TNFSF9
Organism: Homo sapiens
Identifier: P41273
Protein name: Tumor necrosis factor ligand superfamily member 9

Regulation collected from pathway and interaction resources:
1. TNFRSF9 (Tumor necrosis factor receptor superfamily member 9) acts on TNFSF9 [Cui2007, DIP, HINT, HPMR, HPRD, Ramilowski2015, Wang, Wojtowicz2020; PMID 28789924, 8088337, 13130507, 29720398, 29720399, 30355497, 33961781, 9045669]
2. TRAF2 (TNF receptor-associated factor 2) acts on TNFSF9 [HPRD, Ramilowski2015, SPIKE; PMID 9607925, 16713569]
3. Binding partners, no direction known: TRAF1 [HPRD, SPIKE; PMID 9418902, 9607925, 16713569]

Intercellular roles and location: cell surface, cell surface ligand, extracellular, intracellular, ligand, receptor, secreted, transmembrane, transmembrane predicted